MNXR110721: R07008

Reaction: (1S)-Hydroxy-(2S)-glutathionyl-1,2-dihydronaphthalene (MNXM1103739) = (1S)-Hydroxy-(2S)-N-acetyl-L-cysteinyl-1,2-dihydronaphthalene (MNXM9390)
Not balanced or not checked.

The same reaction in each source database:
- KEGG R07008: (1S)-Hydroxy-(2S)-glutathionyl-1,2-dihydronaphthalene <=> (1S)-Hydroxy-(2S)-N-acetyl-L-cysteinyl-1,2-dihydronaphthalene
- ModelSEED rxn04815 (R07008): (1S)-Hydroxy-(2S)-glutathionyl-1,2-dihydronaphthalene = (1S)-Hydroxy-(2S)-N-acetyl-L-cysteinyl-1,2-dihydronaphthalene
